serine
Type: small molecule
Organism: Homo sapiens
Identifier: CHEBI:17822

Curated causal relations that act on it:
- SARS1 (Serine--tRNA ligase, cytoplasmic) down-regulates the quantity of serine (small molecule) by chemical modification.
  Evidence (PMID 24095058; Homo sapiens): As a member of the aminoacyl-tRNA synthetase family, seryl-tRNA synthetase (SerRS) catalyzes the aminoacylation reaction that charges serine onto its cognate tRNA for protein synthesis